A KEGG reference pathway (all organisms)

## Reaction sequence 1
1. alpha-D-Sedoheptulopyranose 7-phosphate => 2-epi-5-epi-Valiolone. Reaction R10937: alpha-D-Sedoheptulopyranose 7-phosphate <=> 2-epi-5-epi-Valiolone + Orthophosphate [EC 4.2.3.152]. Catalysed by 2-epi-5-epi-valiolone synthase (acbC, salQ, K19969).
2. 2-epi-5-epi-Valiolone => 2-epi-5-epi-Valiolone 7-phosphate. Reaction R11185: ATP + 2-epi-5-epi-Valiolone <=> ADP + 2-epi-5-epi-Valiolone 7-phosphate [EC 2.7.1.188]. Catalysed by 2-epi-5-epi-valiolone 7-kinase (acbM, K19979).
3. Reaction R11081: 2-epi-5-epi-Valiolone 7-phosphate <=> 5-epi-Valiolone 7-phosphate [EC 5.1.3.35]. Catalysed by 2-epi-5-epi-valiolone 7-phosphate 2-epimerase (acbO, K19974).
4. 5-epi-Valiolone 7-phosphate => 5-epi-Valiolol 7-phosphate. Reaction R11243: 5-epi-Valiolone 7-phosphate + NADH + H+ <=> 5-epi-Valiolol 7-phosphate + NAD+ [EC 1.1.1.-]. Catalysed by 2-epi-valiolone-7-phosphate 1-reductase (acbL, K20424).
5. Reaction R11244: 5-epi-Valiolol 7-phosphate <=> 1-epi-Valienol 7-phosphate. Catalysed by cyclitol oxidoreductase (acbN, K20425).
6. Reaction R11245: 1-epi-Valienol 7-phosphate <=> 1,7-Diphospho-1-epi-valienol. Catalysed by 1-epi-valienol-7-phosphate kinase (acbU, K20426).
7. 1,7-Diphospho-1-epi-valienol => NDP-1-epi-valienol 7-phosphate. Reaction R11246: 1,7-Diphospho-1-epi-valienol + Nucleoside triphosphate <=> NDP-1-epi-valienol 7-phosphate + Diphosphate [EC 2.7.7.91]. Catalysed by valienol-1-phosphate guanylyltransferase (acbR, vldB, K20427).
8. dTDP-4-amino-4,6-dideoxy-D-glucose + NDP-1-epi-valienol 7-phosphate => dTDP-acarviose-7-phosphate. Reaction R11247: NDP-1-epi-valienol 7-phosphate + dTDP-4-amino-4,6-dideoxy-D-glucose <=> dTDP-acarviose-7-phosphate [EC 2.4.-.-]. Catalysed by glycosyltransferase AcbS (acbS, K20430).
9. Reaction R11248: dTDP-acarviose-7-phosphate <=> Acarbose 7IV-phosphate.
10. Reaction R11305: Acarbose 7IV-phosphate <=> Acarbose.

## Reaction sequence 2
1. alpha-D-Sedoheptulopyranose 7-phosphate => 2-epi-5-epi-Valiolone. Reaction R10937 (acbC), as in step 1 of reaction sequence 1.
2. Reaction R11079: 2-epi-5-epi-Valiolone <=> 5-epi-Valiolone [EC 5.1.3.33]. Catalysed by 2-epi-5-epi-valiolone epimerase (cetB, valD, K20431).
3. 5-epi-Valiolone => Valienone. Reaction R11233: 5-epi-Valiolone <=> Valienone + H2O [EC 4.2.1.-]. Catalysed by 5-epi-valiolone dehydratase (valK, K20432).
4. Valienone => Valienone 7-phosphate. Reaction R11234: Valienone + ATP <=> Valienone 7-phosphate + ADP [EC 2.7.1.214]. Catalysed by C7-cyclitol 7-kinase (valC, K20433).
5. Reaction R11236: Valienone 7-phosphate <=> Validone 7-phosphate. Catalysed by cyclitol reductase (valN, K20434).
6. Reaction R11238: Validone 7-phosphate <=> Validamine 7-phosphate. Catalysed by validone 7-phosphate aminotransferase (valM, K20435).
7. New starting compound: Validoxylamine A 7'-phosphate => Validoxylamine A. Reaction R11240: Validoxylamine A 7'-phosphate + H2O <=> Validoxylamine A + Orthophosphate [EC 3.1.3.101]. Catalysed by validoxylamine A 7'-phosphate phosphatase (vldH, K20437).
8. Validoxylamine A => Validamycin A. Reaction R11241: Validoxylamine A + UDP-glucose <=> Validamycin A + UDP [EC 2.4.1.338]. Catalysed by validoxylamine A glucosyltransferase (valG, K20438).

## Further reactions
* Reaction R11249: 1-epi-Valienol 7-phosphate <=> 1-epi-Valienol 1-phosphate. Catalysed by putative phosphohexomutase / phosphatase (salP, K20439).
* 1-epi-Valienol 1-phosphate => NDP-1-epi-valienol. Reaction R11237: 1-epi-Valienol 1-phosphate + Nucleoside triphosphate <=> NDP-1-epi-valienol + Diphosphate [EC 2.7.7.91]. Catalysed by valienol-1-phosphate guanylyltransferase (acbR, vldB, K20427).
* NDP-1-epi-valienol => Salbostatin 6'-phosphate. Reaction R11250: NDP-1-epi-valienol + 2-Amino-1,5-anhydro-2-deoxyglucitol <=> Salbostatin 6'-phosphate + NDP [EC 2.5.1.135]. Catalysed by validamine 7-phosphate valienyltransferase (valL, salC, K20436).
* Salbostatin 6'-phosphate => Salbostatin. Reaction R11251: Salbostatin 6'-phosphate + H2O <=> Salbostatin + Orthophosphate [EC 3.1.3.-]. Catalysed by salbostatin 6'-phosphate phosphatase (salE, K20440).
* Acarbose => Acarbose 7IV-phosphate. Reaction R11184: ATP + Acarbose <=> ADP + Acarbose 7IV-phosphate [EC 2.7.1.187]. Catalysed by acarbose 7IV-phosphotransferase (acbK, K19978).
* Reaction R11253: 5-epi-Valiolone <=> 2-Keto-5-epi-valiolone. Catalysed by 5-epi-valiolone oxidase (cetL, K20441).
* Reaction R11254: 2-Keto-5-epi-valiolone <=> 2-Amino-5-epi-valiolone. Catalysed by 2-keto-5-epi-valolone aminotransferase (cetM, K20442).
* Reaction R11252: 2-Amino-5-epi-valiolone <=> 2-Aminovalienone.
* Reaction R11235: Valienone 7-phosphate <=> 1-epi-Valienol 7-phosphate.
* Reaction R11498: Valienone 7-phosphate <=> Valienol 7-phosphate.
* Reaction R11499: Valienol 7-phosphate <=> Valienol 1-phosphate.
* Valienol 1-phosphate => GDP-valienol. Reaction R11402: GTP + Valienol 1-phosphate <=> Diphosphate + GDP-valienol [EC 2.7.7.91]. Catalysed by valienol-1-phosphate guanylyltransferase (acbR, vldB, K20427).
* Validamine 7-phosphate + GDP-valienol => Validoxylamine A 7'-phosphate. Reaction R11497: GDP-valienol + Validamine 7-phosphate <=> Validoxylamine A 7'-phosphate + GDP [EC 2.5.1.135]. Catalysed by validamine 7-phosphate valienyltransferase (valL, salC, K20436).
* Validamycin A => Validamycin B. Reaction R11340: Validamycin A + 2-Oxoglutarate + Oxygen <=> Validamycin B + Succinate + CO2 [EC 1.14.11.52]. Catalysed by validamycin A dioxygenase (vldW, K21036).
* D-Glucose 1-phosphate => dTDP-glucose. Reaction R02328: dTTP + D-Glucose 1-phosphate <=> Diphosphate + dTDP-glucose [EC 2.7.7.24]. Catalysed by glucose-1-phosphate thymidylyltransferase (rfbA, rmlA, K00973); UDP-N-acetylglucosamine diphosphorylase / glucose-1-phosphate thymidylyltransferase / UDP-N-acetylgalactosamine diphosphorylase / glucosamine-1-phosphate N-acetyltransferase / galactosamine-1-phosphate N-acetyltransferase (K23144). Genes: E. coli rfbA, rffH.
* dTDP-glucose => dTDP-4-oxo-6-deoxy-D-glucose. Reaction R06513: dTDP-glucose <=> dTDP-4-oxo-6-deoxy-D-glucose + H2O [EC 4.2.1.46]. Catalysed by dTDP-glucose 4,6-dehydratase (rfbB, rmlB, K01710). Genes: human TGDS; E. coli rfbB, rffG.
* dTDP-4-oxo-6-deoxy-D-glucose => dTDP-4-amino-4,6-dideoxy-D-glucose. Reaction R02773: dTDP-4-amino-4,6-dideoxy-D-glucose + 2-Oxoglutarate <=> dTDP-4-oxo-6-deoxy-D-glucose + L-Glutamate [EC 2.6.1.33]. Catalysed by dTDP-4-amino-4,6-dideoxy-D-glucose transaminase (acbV, K20428).
* Reaction R11255: Cetoniacytone B <=> Cetoniacytone A. Catalysed by cetoniacytone B acyltransferase (cetD, K20443).

The pathway described above: Acarbose and validamycin biosynthesis
KEGG reference pathway map00525
Class: Metabolism > Biosynthesis of other secondary metabolites

## Modules
* Acarbose biosynthesis, sedoheptulopyranose-7P => acarbose (M00814)
* Validamycin A biosynthesis, sedoheptulopyranose-7P => validamycin A (M00815)

## Related pathways
* Pentose phosphate pathway (map00030)
* Amino sugar and nucleotide sugar metabolism (map00520)

## References
* Flatt PM and Mahmud T. Biosynthesis of aminocyclitol-aminoglycoside antibiotics and related compounds. Nat Prod Rep 24:358-92 (2007) doi:10.1039/b603816f
* Mahmud T et al. Biosynthesis of unusual aminocyclitol-containing natural products. J Nat Prod 70:1384-91 (2007) doi:10.1021/np070210q
* Wendler S et al. The cytosolic and extracellular proteomes of Actinoplanes sp. SE50/110 led to the identification of gene products involved in acarbose metabolism. J Biotechnol 167:178-89 (2013) doi:10.1016/j.jbiotec.2012.08.011
* Schwientek P et al. The complete genome sequence of the acarbose producer Actinoplanes sp. SE50/110. BMC Genomics 13:112 (2012) doi:10.1186/1471-2164-13-112
* Deng Z and Bai L. Antibiotic biosynthetic pathways and pathway engineering--a growing research field in China. Nat Prod Rep 23:811-27 (2006) doi:10.1039/b611140h
* Asamizu S et al. Pseudoglycosyltransferase catalyzes nonglycosidic C-N coupling in validamycin a biosynthesis. J Am Chem Soc 133:12124-35 (2011) doi:10.1021/ja203574u
* Choi WS et al. Genetic organization of the putative salbostatin biosynthetic gene cluster including the 2-epi-5-epi-valiolone synthase gene in Streptomyces albus ATCC 21838. Appl Microbiol Biotechnol 80:637-45 (2008) doi:10.1007/s00253-008-1591-2
* Wu X et al. Biosynthetic gene cluster of cetoniacytone A, an unusual aminocyclitol from the endosymbiotic Bacterium Actinomyces sp. Lu 9419. Chembiochem 10:304-14 (2009) doi:10.1002/cbic.200800527
* PubMed ids linked to this entry: 17003911, 17390001, 17661520, 18648803, 19101977, 21766819, 22443545, 22944206
